Candidate Homo sapiens genes, from OCR of the figure and alias matching: KEAP1, GSDMD, MMP3, ADAMTS5, NLRP3
Candidate Mus musculus genes, from OCR of the figure and alias matching: Keap1, Il1, Gsdmd, Mmp3, Adamts5, Nlrp3

Caption: Schematic illustration of the molecular mechanism underlying UVB-mediated protection against IVDD progression. UVB irradiation (315 nm, ~1 mW/cm²) activates the NRF2/KEAP1 antioxidant pathway, which suppresses NLRP3-mediated pyroptosis and subsequent inflammatory cascade, while inhibiting apoptosis and ECM degradation, ultimately leading to preserved disc structure and function
Paper: Narrowband ultraviolet B radiation attenuates nucleus pulposus pyroptosis to ameliorate intervertebral disc degeneration by activating NRF2/KEAP1 antioxidant pathway. Helou Zhang, et al. Front Immunol. 2025;16(NA). PMC12585994, F7
Pathway figure: The molecular mechanism underlying UVB-mediated protection against IVDD progression
